Left side:
- D-maltohexaose [α-D-Glcp-(1→4)-α-D-Glcp-(1→4)-α-D-Glcp-(1→4)-α-D-Glcp-(1→4)-α-D-Glcp-(1→4)-D-Glcp]: CHEBI:143182; formula C36H62O31, charge 0; SMILES OC[C@H]1O[C@H](O[C@H]2[C@H](O)[C@@H](O)[C@@H](O[C@H]3[C@H](O)[C@@H](O)[C@@H](O[C@H]4[C@H](O)[C@@H](O)[C@@H](O[C@H]5[C@H](O)[C@@H](O)[C@@H](O[C@H]6[C@H](O)[C@@H](O)C(O)O[C@@H]6CO)O[C@@H]5CO)O[C@@H]4CO)O[C@@H]3CO)O[C@@H]2CO)[C@H](O)[C@@H](O)[C@@H]1O
- O2 [dioxygen]: CHEBI:15379; formula O2, charge 0; SMILES O=O
Right side:
- D-maltohexaono-1,5-lactone: CHEBI:143187; formula C36H60O31, charge 0; SMILES O=C1O[C@H](CO)[C@@H](O[C@H]2O[C@H](CO)[C@@H](O[C@H]3O[C@H](CO)[C@@H](O[C@H]4O[C@H](CO)[C@@H](O[C@H]5O[C@H](CO)[C@@H](O[C@H]6O[C@H](CO)[C@@H](O)[C@H](O)[C@H]6O)[C@H](O)[C@H]5O)[C@H](O)[C@H]4O)[C@H](O)[C@H]3O)[C@H](O)[C@H]2O)[C@H](O)[C@H]1O
- H2O2 [hydrogen peroxide]: CHEBI:16240; formula H2O2, charge 0; SMILES OO
Reaction SMILES (left to right): OC[C@H]1O[C@H](O[C@H]2[C@H](O)[C@@H](O)[C@@H](O[C@H]3[C@H](O)[C@@H](O)[C@@H](O[C@H]4[C@H](O)[C@@H](O)[C@@H](O[C@H]5[C@H](O)[C@@H](O)[C@@H](O[C@H]6[C@H](O)[C@@H](O)C(O)O[C@@H]6CO)O[C@@H]5CO)O[C@@H]4CO)O[C@@H]3CO)O[C@@H]2CO)[C@H](O)[C@@H](O)[C@@H]1O.O=O>>O=C1O[C@H](CO)[C@@H](O[C@H]2O[C@H](CO)[C@@H](O[C@H]3O[C@H](CO)[C@@H](O[C@H]4O[C@H](CO)[C@@H](O[C@H]5O[C@H](CO)[C@@H](O[C@H]6O[C@H](CO)[C@@H](O)[C@H](O)[C@H]6O)[C@H](O)[C@H]5O)[C@H](O)[C@H]4O)[C@H](O)[C@H]3O)[C@H](O)[C@H]2O)[C@H](O)[C@H]1O.[H]OO[H]
Status: approved, chemically balanced.

Literature: PMID:16332885

These participants make up RHEA:59684: D-maltohexaose + O2 = D-maltohexaono-1,5-lactone + H2O2
